Involvement of PPARs in the Peculiar Energetic Metabolism of Tumor Cells
The Involvement of PPARs in the Peculiar Energetic Metabolism of Tumor Cells. Andrea Antonosante, et al. Int J Mol Sci. 2018 Jul;19(7):1907. PMC6073339

Schematic representation of PPARs-dependent oncosuppressive metabolic pathways highlighted in this review. The representation concerns the metabolic mechanisms that are activated/inhibited in tumor cells under the transcriptional control of PPARs. These hypotheses of molecular mechanisms are based on evidences obtained by different cancer types. For each PPAR isotype, the specific activated/inhibited metabolic pathways are reported together with some PPAR target genes. (A) Aerobic glycolysis is inhibited by the PPARα’s transcriptional repression of glucose transporter 1 (GLUT1) and hexokinase II (HKII) genes. Meanwhile, the complex between the voltage-dependent anion channel (VDAC) complex and HKII is destroyed by PPARα activity, thus adversely affecting glycolysis and increasing oxidative phosphorylation (OXPHOS). In addition, pyruvate dehydrogenase (PDH) is upregulated by PPARα to promote OXPHOS. Impairment in fatty acid synthesis by the downregulation of fatty acid synthase (FAS) and impairment of the mevalonate (MVA) pathway are due to effects adversely exerted by PPARα on specific target genes. Conversely, carnitine palmitoyl transferase 1 (CPT1) is upregulated by PPARα; this condition promotes fatty acid oxidation (FAO). Despite the reduced activity of fatty acid synthesis, FAO depletes insufficient lipid reserves and impairs cancer cells for life. (B) PPARγ downregulates the c-Myc/Wnt/β-catenin axis and stimulates β-catenin proteasome degradation. Further downregulation of pyruvate dehydrogenase kinase 1 (PDK1) and upregulation of pyruvate kinase isoenzyme M1 by PPARγ promotes OXPHOS and impairs aerobic glycolysis. Fatty acid synthesis, amino acid uptake, and anaplerosis are adversely affected by PPARγ activity in concert with increased levels of FAO. High FAO levels are related to the upregulation of PDK4 and mitochondrial uncoupling protein 2 (UCP2). Moreover, PPARγ activity negatively affects ATP binding cassette G2 (ABCG2) and prevents chemoresistance; this is associated with the high sensitivity of tumor cells to ROS, whose levels are increased through FAO and OXPHOS metabolic pathways. In addition, there is glutathione (GSH) downregulation, while hypoxia inducible factor-1 (HIF-1) is able to inhibit PPARγ activity. (C) In the absence of ligands, PPARβ/δ acts as a repressor, which is probably due to the strong interaction between PPARβ/δ/RXR heterodimer and a co-repressor. However, the repressor complex is able to downregulate the genes involved in FAO, this condition is abolished in the presence of exogenous or endogenous PPARβ/δ ligands. The thin black continuous lines with arrows indicate upregulation events. The thick black continuous lines with arrows indicate the stimulation of a metabolic pathway. The thin black dashed lines with arrows indicate a reduction activity of metabolic pathways. The thin blue continuous lines with bars indicate inhibition events. The thin blue dashed lines with bars indicate a reduction of the inhibition of the metabolic pathway. The HIF-1-mediated downregulation of PPARs is represented by a grey dash dotted line with a bar at the end, while the FABP-mediated ligand-dependent activation of PPARs is represented by a gold dash dotted line with an arrow at the end.

Automatic matches of the figure's words to Homo sapiens gene names (unchecked): SLC2A1, PDK4, WNT2B, WNT9A, FAS, WNT2, WNT3, WNT5A, WNT6, WNT7A, WNT7B, WNT8A, WNT8B, WNT10B, WNT11, DLD, WNT9B, PDHA2, WNT10A, WNT5B, CTNNB1, MYC, ARNT, PPARA, RXRA, HIF1A, WNT4, DLAT, WNT16, PDHA1, WNT3A, PDHB, PDHX, PDK1, RXRB, RXRG, UCP2, WNT1
